Organism: Homo sapiens

Regulation collected from pathway and interaction resources:
1. SPI1 (Transcription factor PU.1) induces transcription of [this gene product] [ENCODE-distal, JASPAR, RegNetwork, TRED, TRRUST, DoRothEA confidence A; PMID 10567398]
2. 5283560 acts on [this gene product] [Guide2Pharma; PMID 18466763]
3. 5497152 acts on [this gene product] [Guide2Pharma; PMID 18466763]

Intercellular roles and location: cell surface, extracellular, plasma membrane, plasma membrane transmembrane, receptor, transmembrane

Target: P2RY10
Identifier: O00398
Protein name: Putative P2Y purinoceptor 10